Pathway figure: Secondary Metabolites of Osmanthus fragrans: Metabolism and Medicinal Value
Paper: Secondary Metabolites of Osmanthus fragrans: Metabolism and Medicinal Value. Chen-Chen Fu, et al. Front Pharmacol. 2022;13:922204. PMC9340074, F2

Caption: Representative medicinal compounds in O. fragrans and their biosynthetic pathways. (A) The main synthesis pathway containing naringenin, luteolin and DHQ in the flavonoid biosynthesis pathway is presented. Naringenin can produce luteolin and DHQ through reactions catalysed by different enzymes. (B) Loganic acid is a terpenoid. The synthetic pathway of loganic acid in the monoterpene biosynthesis pathway. Loganic acid can be produced from geraniol through reactions catalysed by a series of enzymes. (C) SA, PCA and Ty are synthesized via three different phenolic acid biosynthesis pathways, but the synthetic pathway of SA can be connected to the synthetic pathways of PCA and Ty. The double dotted arrow in the figure represents the connection between the pathways. (The relevant O. fragrans gene information in this biosynthetic pathway map comes from an article about O. fragrans published by) ().
